NAD(+) biosynthesis in Roseiflexus sp. (strain RS-1)

Class: Cofactor biosynthesis

Sub-pathway: deamido-NAD(+) from nicotinate D-ribonucleotide
Step 1 of 1: Probable nicotinate-nucleotide adenylyltransferase, gene nadD (RoseRS_2217), UniProt A5UVE4, EC 2.7.7.18
  nicotinate beta-D-ribonucleotide + ATP + H(+) = deamido-NAD(+) + diphosphate [RHEA:22860]
  Evidence for the pathway: by sequence model
